Regulon: PhoB regulon
Organism: Fervidobacterium nodosum Rt17-B1
Source: RegPrecise 3
Regulator type: Transcription factor
Regulation mode: activator
Size: 6 genes in 1 operons
Method: comparative genomics reconstruction; positions are relative to the first gene's start codon
Biological process: Phosphate metabolism
Effector: Inorganic phosphate
Regulator family: OmpR
Regulator locus tag: Fnod_1433
Regulog: PhoB - Thermotogales

Regulated operons:
- pstS-pstC-pstA-pstB-phoU-phoB. Site: CTTAATA-(3)-CTTAACG at -89 (score 7.1). Genes: pstS (Fnod_1428): Phosphate ABC transport system, substrate-binding protein; pstC (Fnod_1429): Phosphate ABC transport system, permease protein 1; pstA (Fnod_1430): Phosphate ABC transport system, permease protein 2; pstB (Fnod_1431): Phosphate ABC transport system, ATP-binding protein; phoU (Fnod_1432): Regulator of phosphate transport; phoB (Fnod_1433): Phosphate starvation responsive two-component system, responsive regulator.
